# USH2A
Organism: Homo sapiens
Identifier: O75445
Protein name: Usherin

Regulation collected from pathway and interaction resources:
ADGRV1 (Adhesion G protein-coupled receptor V1) activates USH2A [SPIKE; PMID 17567809]
AR (Androgen receptor) regulates transcription of USH2A [HTRIdb; PMID 20610535]
Binding partners, no direction known: MYO7A [SPIKE; PMID 16301217, 17567809]; VEZT [SPIKE; PMID 17567809]; WHRN [SPIKE; PMID 16301217]

Intercellular roles and location: adhesion, cell surface, intracellular, matrix adhesion, plasma membrane transmembrane, secreted, transmembrane
NetPath pathways: Thymic stromal lymphopoietin (TSLP)